A KEGG organism pathway
Organism: Homo sapiens (human) (Eukaryotes > Animals > Mammals > Primates)

[Interactions and regulation]
Leukotriene B4/8(S)-HETE activates PPARA by phosphorylation.
9-cis-Retinoic acid activates RXRA/RXRB/RXRG by phosphorylation.
The complex of PPARA + RXRA/RXRB/RXRG induces expression of HMGCS1/HMGCS2, APOA1, APOA2, APOC3, APOA5, PLTP, ME3/ME1, SCD/SCD5, FADS2, CYP7A1, CYP8B1, NR1H3, DBI, FABP1, SLC27A4/SLC27A1, LPL, ACSL1 group (ACSL1, ACSL3, ACSL4, ACSBG1, ACSL6, ACSL5, ACSBG2), EHHADH, ACAA1, SCP2, ACOX1/ACOX2/ACOX3, CPT1C/CPT1A/CPT1B, CPT2, ACADM, ANGPTL4 and UCP1.
The complex of PPARD + RXRA/RXRB/RXRG induces expression of FABP3, CPT1C/CPT1A/CPT1B, ACADL, LPL, ACOX1/ACOX2/ACOX3, ANGPTL4, UCP1, ILK, PDPK1 and UBB/UBC.
9(S)-HODE/13(S)-HODE activates PPARG by phosphorylation.
The complex of PPARG + RXRA/RXRB/RXRG induces expression of SCD/SCD5, NR1H3, CYP27A1, SLC27A4/SLC27A1, CD36, LPL, OLR1, ACSL1 group, CPT1C/CPT1A/CPT1B, ANGPTL4, PLIN2 group (PLIN2, PLIN5, PLIN1, PLIN4), FABP4, ADIPOQ, SORBS1, MMP1, UCP1, PCK1/PCK2, AQP7B/AQP7 and GK/GK2/GK3.

[Genes]
AQP7B (100509620): aquaporin 7B [K08771]
NR1H3 (10062): nuclear receptor subfamily 1 group H member 3 [K08536]
SORBS1 (10580): sorbin and SH3 domain containing 1 [K06086]
ME3 (10873): malic enzyme 3 [K00029; EC 1.1.1.40]
SLC27A5 (10998): solute carrier family 27 member 5 [K08748; EC 6.2.1.7]
SLC27A4 (10999): solute carrier family 27 member 4 [K08745; EC 6.2.1.-]
SLC27A2 (11001): solute carrier family 27 member 2 [K08746; EC 6.2.1.-, 6.2.1.3]
APOA5 (116519): apolipoprotein A5 [K09025]
PLIN2 (123): perilipin 2 [K17284]
CPT1C (126129): carnitine palmitoyltransferase 1C [K08765, K19524; EC 2.3.1.21, 2.3.1.21]
CPT1A (1374): carnitine palmitoyltransferase 1A [K08765; EC 2.3.1.21]
CPT1B (1375): carnitine palmitoyltransferase 1B [K08765, K19523; EC 2.3.1.21, 2.3.1.21]
CPT2 (1376): carnitine palmitoyltransferase 2 [K08766; EC 2.3.1.21]
CYP7A1 (1581): cytochrome P450 family 7 subfamily A member 1 [K00489; EC 1.14.14.23]
CYP8B1 (1582): cytochrome P450 family 8 subfamily B member 1 [K07431; EC 1.14.14.139]
CYP27A1 (1593): cytochrome P450 family 27 subfamily A member 1 [K00488; EC 1.14.15.15]
DBI (1622): diazepam binding inhibitor, acyl-CoA binding protein [K08762]
EHHADH (1962): enoyl-CoA hydratase and 3-hydroxyacyl CoA dehydrogenase [K07514; EC 4.2.1.17, 1.1.1.35, 5.3.3.8]
FABP4 (2167): fatty acid binding protein 4 [K08753]
FABP1 (2168): fatty acid binding protein 1 [K08750]
FABP2 (2169): fatty acid binding protein 2 [K08751]
FABP3 (2170): fatty acid binding protein 3 [K08752]
FABP5 (2171): fatty acid binding protein 5 [K08754]
FABP6 (2172): fatty acid binding protein 6 [K08755]
FABP7 (2173): fatty acid binding protein 7 [K08756]
ACSL1 (2180): acyl-CoA synthetase long chain family member 1 [K01897; EC 6.2.1.3]
ACSL3 (2181): acyl-CoA synthetase long chain family member 3 [K01897; EC 6.2.1.3]
ACSL4 (2182): acyl-CoA synthetase long chain family member 4 [K01897; EC 6.2.1.3]
ACSBG1 (23205): acyl-CoA synthetase bubblegum family member 1 [K15013; EC 6.2.1.3]
ACSL6 (23305): acyl-CoA synthetase long chain family member 6 [K01897; EC 6.2.1.3]
GK (2710): glycerol kinase [K00864; EC 2.7.1.30]
GK2 (2712): glycerol kinase 2 [K00864; EC 2.7.1.30]
GK3 (2713): glycerol kinase 3 [K00864; EC 2.7.1.30]
SLC27A6 (28965): solute carrier family 27 member 6 [K08749]
ACAA1 (30): acetyl-CoA acyltransferase 1 [K07513; EC 2.3.1.16]
HMGCS1 (3157): 3-hydroxy-3-methylglutaryl-CoA synthase 1 [K01641; EC 2.3.3.10]
HMGCS2 (3158): 3-hydroxy-3-methylglutaryl-CoA synthase 2 [K01641; EC 2.3.3.10]
ACADL (33): acyl-CoA dehydrogenase long chain [K00255; EC 1.3.8.8]
APOA1 (335): apolipoprotein A1 [K08757]
APOA2 (336): apolipoprotein A2 [K08758]
ACADM (34): acyl-CoA dehydrogenase medium chain [K00249; EC 1.3.8.7]
APOC3 (345): apolipoprotein C3 [K08759]
ILK (3611): integrin linked kinase [K06272; EC 2.7.11.1]
AQP7 (364): aquaporin 7 [K08771]
SLC27A1 (376497): solute carrier family 27 member 1 [K08745; EC 6.2.1.-]
LPL (4023): lipoprotein lipase [K01059; EC 3.1.1.34]
ME1 (4199): malic enzyme 1 [K00029; EC 1.1.1.40]
MMP1 (4312): matrix metallopeptidase 1 [K01388; EC 3.4.24.7]
PLIN5 (440503): perilipin 5 [K20255]
OLR1 (4973): oxidized low density lipoprotein receptor 1 [K08763]
ACOX1 (51): acyl-CoA oxidase 1 [K00232; EC 1.3.3.6]
PCK1 (5105): phosphoenolpyruvate carboxykinase 1 [K01596; EC 4.1.1.32]
PCK2 (5106): phosphoenolpyruvate carboxykinase 2, mitochondrial [K01596; EC 4.1.1.32]
ANGPTL4 (51129): angiopoietin like 4 [K08767]
PDPK1 (5170): 3-phosphoinositide dependent protein kinase 1 [K06276; EC 2.7.11.1]
ACSL5 (51703): acyl-CoA synthetase long chain family member 5 [K01897; EC 6.2.1.3]
PLIN1 (5346): perilipin 1 [K08768]
PLTP (5360): phospholipid transfer protein [K08761]
PPARA (5465): peroxisome proliferator activated receptor alpha [K07294]
PPARD (5467): peroxisome proliferator activated receptor delta [K04504]
PPARG (5468): peroxisome proliferator activated receptor gamma [K08530]
RXRA (6256): retinoid X receptor alpha [K08524]
RXRB (6257): retinoid X receptor beta [K08525]
RXRG (6258): retinoid X receptor gamma [K08526]
SCD (6319): stearoyl-CoA desaturase [K00507; EC 1.14.19.1]
SCP2 (6342): sterol carrier protein 2 [K08764; EC 2.3.1.176]
PLIN4 (729359): perilipin 4 [K20254]
UBB (7314): ubiquitin B [K08770]
UBC (7316): ubiquitin C [K08770]
UCP1 (7350): uncoupling protein 1 [K08769]
SCD5 (79966): stearoyl-CoA desaturase 5 [K00507; EC 1.14.19.1]
ACSBG2 (81616): acyl-CoA synthetase bubblegum family member 2 [K15013; EC 6.2.1.3]
ACOX2 (8309): acyl-CoA oxidase 2 [K10214; EC 1.17.99.3]
ACOX3 (8310): acyl-CoA oxidase 3, pristanoyl [K00232; EC 1.3.3.6]
ADIPOQ (9370): adiponectin, C1Q and collagen domain containing [K07296]
FADS2 (9415): fatty acid desaturase 2 [K10226; EC 1.14.19.3]
CD36 (948): CD36 molecule (CD36 blood group) [K06259]

[Compounds on the reference map, across all species]
Leukotriene B4; 13(S)-HODE; 9(S)-HODE; 8(S)-HETE; 9-cis-Retinoic acid

Name of this pathway: PPAR signaling pathway - Homo sapiens (human)
KEGG pathway hsa03320
Class: Organismal Systems > Endocrine system

Peroxisome proliferator-activated receptors (PPARs) are nuclear hormone receptors that are activated by fatty acids and their derivatives. PPAR has three subtypes (PPARalpha, beta/delta, and gamma) showing different expression patterns in vertebrates. Each of them is encoded in a separate gene and binds fatty acids and eicosanoids. PPARalpha plays a role in the clearance of circulating or cellular lipids via the regulation of gene expression involved in lipid metabolism in liver and skeletal muscle. PPARbeta/delta is involved in lipid oxidation and cell proliferation. PPARgamma promotes adipocyte differentiation to enhance blood glucose uptake.

[Diseases]
Cerebrotendinous xanthomatosis (H00151)
Hyperlipoproteinemia, type I (H00154)
Hyperlipoproteinemia, type V (H00157)
Peroxisomal beta-oxidation enzyme deficiency (H00407)
Type 2 diabetes mellitus (H00409)
Familial partial lipodystrophy (H00420)
Leukoencephalopathy with dystonia and motor neuropathy (H00874)
Hypoalphalipoproteinemia (H00930)
Adiponectin deficiency (H00967)
CD36 deficiency (H01108)
Hyperalphalipoproteinemia (H01199)
Glycerol kinase deficiency (H02013)
Peroxisomal acyl-CoA oxidase deficiency (H02096)
Genetic obesity (H02106)

[Drugs]
Clofibrate (JP17/USP/INN); Gemfibrozil (JAN/USP/INN); Troglitazone (JAN/USAN/INN); Fenofibrate (JAN/USP/INN); Rosiglitazone maleate (JAN/USP); Pioglitazone hydrochloride (JP17/USP); Aluminum clofibrate (JAN/INN); Tesaglitazar (JAN/USAN/INN); Bezafibrate (JP17/USAN/INN); Reglitazar (JAN/INN); Dextran sulfate sodium (JAN); Alitretinoin (USAN); Bexarotene (JAN/USAN/INN); Dextran sulfate sodium sulfur 5 (JP17); Ciglitazone (USAN/INN); Ciprofibrate (USAN/INN); Ibrolipim (USAN/INN); Edaglitazone sodium (USAN); Englitazone sodium (USAN); Farglitazar (USAN/INN); Elastase ES; Halofenate (USAN/INN); Mifobate (USAN/INN); Muraglitazar (USAN/INN); Netoglitazone (USAN/INN); Omega-3-acid ethyl esters (USP); Peliglitazar (USAN); Rivoglitazone (USAN/INN); Theofibrate (USAN); Sodelglitazar (USAN); Etofibrate (INN); Magnesium clofibrate (INN); Pioglitazone (INN); Rosiglitazone (INN); Aleglitazar (USAN); Choline fenofibrate (USAN/INN); Naveglitazar (USAN/INN); Indeglitazar (USAN); Arhalofenate (USAN/INN); Elafibranor (USAN); Seladelpar (USAN/INN); Seladelpar lysine (USAN); Fenofibric acid; Leriglitazone hydrochloride (USAN); Volanesorsen (USAN/INN); Volanesorsen sodium (USAN); Lobeglitazone (INN)

[Related pathways]
Fatty acid degradation; Synthesis and degradation of ketone bodies; Primary bile acid biosynthesis; Glycerophospholipid metabolism; Adipocytokine signaling pathway

[References]
Takahashi N et al. [The structures and functions of peroxisome proliferator-activated receptors (PPARs)] Nippon Rinsho 63:557-64 (2005) PMID:15828220
Fujii H. [PPARs-mediated intracellular signal transduction] Nippon Rinsho 63:565-71 (2005) PMID:15828221
Takada I and Kato S. [PPARs target genes] Nippon Rinsho 63:573-7 (2005) PMID:15828222
Inoue H. [Endogenous ligands for PPARs] Nippon Rinsho 63:578-83 (2005) PMID:15828223
Feige JN et al. From molecular action to physiological outputs: peroxisome proliferator-activated receptors are nuclear receptors at the crossroads of key cellular functions. Prog Lipid Res 45:120-59 (2006) PMID:16476485
Desvergne B et al. Transcriptional regulation of metabolism. Physiol Rev 86:465-514 (2006) PMID:16601267
Mandard S et al. Peroxisome proliferator-activated receptor alpha target genes. Cell Mol Life Sci 61:393-416 (2004) PMID:14999402
Desvergne B and Wahli W. Peroxisome proliferator-activated receptors: nuclear control of metabolism. Endocr Rev 20:649-88 (1999) PMID:10529898
Savage DB. PPARgamma as a metabolic regulator: insights from genomics and pharmacology. Expert Rev Mol Med 2005:1-16 (2005) PMID:15673477
Semple RK et al. PPAR gamma and human metabolic disease. J Clin Invest 116:581-9 (2006) PMID:16511590
Lehrke M and Lazar MA. The many faces of PPARgamma. Cell 123:993-9 (2005) PMID:16360030
Hauner H. The mode of action of thiazolidinediones. Diabetes Metab Res Rev 18 Suppl 2:S10-5 (2002) PMID:11921433
